Pathway figure: ST3GAL1 promotes tumor cell migration and invasion by regulating the IntegrinA6B4 signaling pathway
Paper: ST3GAL1 drives colorectal cancer metastasis by mediating NRF2-induced activation of the integrin-α6β4 signaling pathway via sialylation modification. Yang Yang, et al. J Transl Med. 2026;24(NA). PMC13151163, F10

Caption: ST3GAL1 promotes tumor cell migration and invasion by regulating the Integrin-α6β4 signaling pathway. ST3GAL1 is positively regulated by Nrf2 and activates the integrin-α6β4 signaling pathway through sialylation while promoting the phosphorylation of its downstream signals FAK and SRC. These mechanisms ultimately exacerbate malignant behaviors of colorectal cancer cells such as proliferation, migration, and invasion
